Pathway: glycogen biosynthesis
Organism: Clostridium novyi (strain NT)

Class: Glycan biosynthesis

Member: Glycogen synthase, gene glgA (NT01CX_1242), UniProt A0PY73, EC 2.4.1.21
  [(1->4)-alpha-D-glucosyl](n) + ADP-alpha-D-glucose = [(1->4)-alpha-D-glucosyl](n+1) + ADP + H(+) [RHEA:18189]
  Evidence for the pathway: by sequence model
Member: Glucose-1-phosphate adenylyltransferase, gene glgC (NT01CX_0723), UniProt A0Q3I7, EC 2.7.7.27
  alpha-D-glucose 1-phosphate + ATP + H(+) = ADP-alpha-D-glucose + diphosphate [RHEA:12120]
  Function: Involved in the biosynthesis of ADP-glucose, a building block required for the elongation reactions to produce glycogen. Catalyzes the reaction between ATP and alpha-D-glucose 1-phosphate (G1P) to produce pyrophosphate and ADP-Glc.
  Evidence for the pathway: by sequence model
